Causal activity model. Organism: Mus musculus.

1. activity of Fam114a1 [mutant phenotype: PMID 35671117]
   occurs in: heart [PMID 35671117]
   is causally upstream of or within tissue remodeling [mutant phenotype: PMID 35671117]

2. activity of Fam114a1 [mutant phenotype: PMID 35671117]
   occurs in: heart [PMID 35671117]
   is causally upstream of or within fibroblast proliferation [mutant phenotype: PMID 35671117]

3. activity of Fam114a1 [mutant phenotype: PMID 35671117]
   occurs in: heart [PMID 35671117]
   is causally upstream of or within fibroblast migration [mutant phenotype: PMID 35671117]

4. activity of Fam114a1 [mutant phenotype: PMID 35671117]
   occurs in: heart [PMID 35671117]
   is causally upstream of or within fibroblast activation [mutant phenotype: PMID 35671117]

5. activity of Fam114a1 [mutant phenotype: PMID 35671117]
   is causally upstream of or within angiotensin-activated signaling pathway [mutant phenotype: PMID 35671117]

6. activity of Fam114a1 [direct assay: PMID 35671117]
   occurs in: fibroblast of cardiac tissue [PMID 35671117]

7. activity of Fam114a1 [mutant phenotype: PMID 35671117]
   is causally upstream of or within heart valve morphogenesis [mutant phenotype: PMID 35671117]

8. activity of Fam114a1 [mutant phenotype: PMID 35671117]
   is causally upstream of or within inflammatory response [mutant phenotype: PMID 35671117]

9. activity of Fam114a1 [mutant phenotype: PMID 35671117]
   is causally upstream of or within connective tissue replacement [mutant phenotype: PMID 35671117]

10. activity of Fam114a1 [mutant phenotype: PMID 35671117]
   is causally upstream of or within gene expression [mutant phenotype: PMID 35671117]

11. protein binding, enabled by Fam114a1 [physical interaction: PMID 35671117]

12. protein binding, enabled by Agtrap [physical interaction: PMID 35671117]

Gene products: Agtrap, Fam114a1

Model: Fam114a1, Agtrap mouse PMID:35671117